Organism: Staphylococcus saprophyticus subsp. saprophyticus ATCC 15305
Source: RegPrecise 3
Regulator type: RNA regulatory element
Size: 4 genes in 2 operons
Method: comparative genomics reconstruction; positions are relative to the first gene's start codon

Regulated operons:
- queC-queD-queE. Element: ATAAAGAGGTTCCTA... at -145 (score 39.5). Genes: queC (SSP2008): Queuosine Biosynthesis QueC ATPase; queD (SSP2009): Queuosine biosynthesis QueD, PTPS-I; queE (SSP2010): 7-cyano-7-deazaguanosine (preQ0) biosynthesis protein QueE.
- ypdP. Element: TTATTTTGCGGTTTC... at -53 (score 20.5). Genes: ypdP (SSP1307): Substrate-specific component YpdP (COG1738) of predicted queuosine-regulated ECF transporter.

Regulon: PreQ1 regulon
Biological process: Queuosine biosynthesis
Effector: Pre-queuosine1
Regulator family: RF00522
Regulog: PreQ1 - Staphylococcaceae
